HCoV-host interaction
Human Coronavirus-229E, -OC43, -NL63, and -HKU1 (Coronaviridae). Ding X. Liu, et al. Encyclopedia of Virology. 2021 :428-440. PMC7204879, F4

HCoV-host interaction. Schematic diagram showing the host signaling pathways activated during HCoV infection. Black pointed arrows indicate activation, and red blunt-ended lines indicate inhibition. Viral components modulating the pathway are in red, and host proteins are in blue. See text for detail.

Candidate Homo sapiens genes, from OCR of the figure and alias matching: ATF4, ATF6, EIF2A, BCL2, BAX, PLP2
